Curated chemical-gene interactions, Comparative Toxicogenomics Database
Organism: Bos taurus

The compound binds to protein:
- P4HB (PMID 22659010)

Compound: 1,4-naphthoquinone (MeSH C035342)
